2-(Acetamidomethylene)succinate (cpd00893) in ModelSEED biochemistry

formula C7H7NO5, charge -2, mass 185.0; SMILES CC(=O)N/C=C(/CC(=O)[O-])C(=O)[O-]; InChIKey CPBSBMPDIRRVGP-HYXAFXHYSA-L

Synonyms: (2Z)-2-(acetamidomethylene)succinate; 2-(acetamidomethylidene)butanedioate; 2-(acetamidomethylidene)succinate dianion

KEGG C01215; MetaCyc CPD-565; ChEBI 57698

Formed in:
- NADH + O2 + 3-Hydroxy-2-methylpyridine-5-carboxylate => NAD + 2-(Acetamidomethylene)succinate (rxn02427, EC 1.14.12.4)
- NADPH + O2 + 3-Hydroxy-2-methylpyridine-5-carboxylate => NADP + 2-(Acetamidomethylene)succinate (rxn02428, EC 1.14.12.4)
- O2 + 3-Hydroxy-2-methylpyridine-5-carboxylate + NADH-P-OR-NOP <=> 2-(Acetamidomethylene)succinate + NAD-P-OR-NOP (rxn17067, EC 1.14.12.4)
Consumed in:
- 2 H2O + H+ + 2-(Acetamidomethylene)succinate => CO2 + NH3 + Acetate + 4-Oxobutanoate (rxn01205, EC 3.5.1.29)